trans-Zeatin riboside <=> Dihydrozeatin riboside
KEGG reaction R08067

## Equation
trans-Zeatin riboside <=> Dihydrozeatin riboside

## Compounds
trans-Zeatin riboside (C16431, C15H21N5O5)
Dihydrozeatin riboside (C16447, C15H23N5O5)

## Substrate-product pairs
trans-Zeatin riboside / Dihydrozeatin riboside (RC00212)

## Pathways
Zeatin biosynthesis (map00908)
Biosynthesis of secondary metabolites (map01110)

## Comment
enzyme not yet characterized
incomplete reaction
